Pathway: dUMP biosynthesis
Organism: Pseudarthrobacter chlorophenolicus (strain ATCC 700700 / DSM 12829 / CIP 107037 / JCM 12360 / KCTC 9906 / NCIMB 13794 / A6) (Arthrobacter chlorophenolicus)

Class: Pyrimidine metabolism

Sub-pathway: dUMP from dCTP
Step 1 of 1: dCTP deaminase, dUMP-forming, gene dcd (Achl_3664), UniProt B8H717, EC 3.5.4.30
  dCTP + 2 H2O = dUMP + NH4(+) + diphosphate [RHEA:19205]
  Evidence for the pathway: by sequence model
